ginsenoside Re
Oryctolagus cuniculus, Comparative Toxicogenomics Database, MeSH C049864

Effects on cell and tissue processes:
- [isoborneol results in increased intestinal absorption] which results in increased abundance of ginsenoside Re, in Tissues (PMID 23691437)
